An enzyme

Reaction
* UDP-alpha-D-galactose + kaempferol = UDP + kaempferol 3-O-beta-D-galactoside

Reactions in KEGG
* Kaempferol + UDP-alpha-D-galactose <=> Kaempferol-3-O-galactoside + UDP (R06808)

Substrates
* UDP-alpha-D-galactose; kaempferol

Products
* UDP; kaempferol 3-O-beta-D-galactoside

Pathways
* Flavone and flavonol biosynthesis (map00944)
* Biosynthesis of secondary metabolites (map01110)

The enzyme described above: kaempferol 3-O-galactosyltransferase
EC 2.4.1.234
Class: Transferases > Glycosyltransferases > Hexosyltransferases
Systematic name: UDP-alpha-D-galactose:kaempferol 3-O-beta-D-galactosyltransferase
Also called: F3GalTase; UDP-galactose:kaempferol 3-O-beta-D-galactosyltransferase

Comment
* Acts on the endogenous flavonols kaempferol and quercetin, to a lesser extent on myricetin and fisetin, and weakly on galangin and isorhamnetin. The reaction can occur equally well in both directions.

Orthologs
* kaempferol 3-O-beta-D-galactosyltransferase (K13269)

History
* EC 2.4.1.234 created 2004

References
* Miller KD et al. Purification, cloning, and heterologous expression of a catalytically efficient flavonol 3-O-galactosyltransferase expressed in the male gametophyte of Petunia hybrida. J Biol Chem 274:34011-9 (1999) PMID:10567367
